DHA ameliorates MeHg-induced PC12 cell apoptosis by inhibiting the ROS/JNK signaling pathway
DHA ameliorates MeHg-induced PC12 cell apoptosis by inhibiting the ROS/JNK signaling pathway. Hong Zhang, et al. Mol Med Rep. 2021 Aug;24(2):558. PMC8188641, F6

Schematic diagram of protective effects of DHA against MeHg-induced apoptosis mediated by ROS via the JNK signaling pathway MeHg, methylmercury; DHA, docosahexaenoic acid; ROS, reactive oxygen species; p, phosphorylated; NAC, N-acetyl-l-cysteine; MPT, mitochondrial phosphate transporter.
